# roxS regulon

Organism: Pseudomonas aeruginosa PAO1
Source: Abasy Atlas

Activated targets (19):
- ccoO1 (PA1553), cbb3-type cytochrome C oxidase subunit II: strong evidence
- ccoN2 (PA1557), cbb3-type cytochrome C oxidase subunit I: strong evidence
- ccoN1 (PA1554), cbb3-type cytochrome C oxidase subunit I: strong evidence
- coIII (PA0108), cytochrome C oxidase subunit III: strong evidence
- coxA (PA0106), cytochrome C oxidase subunit I: strong evidence
- cioA (PA3930), cyanide insensitive terminal oxidase: strong evidence
- cioB (PA3929), cyanide insensitive terminal oxidase: strong evidence
- cyoD (PA1320), cytochrome o ubiquinol oxidase subunit IV: strong evidence
- ccoQ2 (PA1555.1), cytochrome C oxidase cbb3-type subunit CcoQ: strong evidence
- ccoQ1 (PA1552.1), cytochrome C oxidase cbb3-type subunit CcoQ: strong evidence
- ccoO2 (PA1556), cbb3-type cytochrome C oxidase subunit II: strong evidence
- coxB (PA0105), cytochrome C oxidase subunit II: strong evidence
- PA0107, cytochrome C oxidase assembly protein: strong evidence
- cyoC (PA1319), cytochrome o ubiquinol oxidase subunit III: strong evidence
- cyoB (PA1318), cytochrome o ubiquinol oxidase subunit I: strong evidence
- cyoA (PA1317), cytochrome o ubiquinol oxidase subunit II: strong evidence
- ccoP1 (PA1552), cytochrome C oxidase cbb3-type subunit CcoP: strong evidence
- ccoP2 (PA1555), cytochrome C oxidase cbb3-type subunit CcoP: strong evidence
- cyoE2 (PA1321), protoheme IX farnesyltransferase: strong evidence

Regulator gene: PA4494, sensor histidine kinase RoxS
